HRH2 (Homo sapiens): relations recorded in Comparative Toxicogenomics Database
Pathway Commons computed the links between genes from records about chemicals. Many just mean that two genes share a chemical or a treatment in the cited papers.

HRH2 catalyses a step that precedes the step catalysed by CGA [PMID 9187264, 9681472, 12065605, 23071612]; CGB3 [PMID 9187264, 9681472, 12065605, 19541795]; CGB5 [PMID 9187264, 9681472, 12065605, 19541795]; CGB8 [PMID 9187264, 9681472, 12065605, 19541795]; FCER1A [PMID 17125826]; HDC [PMID 11834241]; LHB [PMID 9187264, 9681472, 12065605, 23071612]; SLC22A3 [PMID 20562519, 20858707]; SLC29A4 [PMID 20858707]; TAC1 [PMID 1707400, 9291295]; UCP2 [PMID 19846869].
HRH2 changes the state of ARRB2 [PMID 9187264, 9681472, 12065605, 25191754]; BID [PMID 17273750, 20127008]; CARM1 [PMID 9187264, 9681472, 12065605, 20360387]; CASP3 [PMID 17273750, 20127008]; CSF2 [PMID 9606035, 10051702]; CXCL8 [PMID 9609743, 10051702, 12065299, 29452068]; DISC1 [PMID 9187264, 9681472, 12065605, 16293762]; ESR1 [PMID 9187264, 9681472, 12065605, 20360387]; GLP1R [PMID 9187264, 9681472, 12065605, 25191754]; GRK2 [PMID 9187264, 9681472, 12065605, 25191754]; HRH1 [PMID 2419744, 32061592]; HRH3 [PMID 12706455]; HRH4 [PMID 11181941]; IL12A [PMID 11752121, 12364868]; IL12B [PMID 11752121, 12364868]; IL6 [PMID 29452068]; INHBA [PMID 9187264, 9681472, 12065605, 20074812]; MMP1 [PMID 17656145]; MUC5AC [PMID 29452068]; NFKB1 [PMID 12065299]; PDE4B [PMID 9187264, 9681472, 12065605, 16293762]; PRL [PMID 9187264, 9681472, 12065605, 20074812]; PTK2 [PMID 9187264, 9681472, 12065605, 12826277, 17273750, 20127008]; RAP1B [PMID 9187264, 9681472, 12065605, 21693435]; RELA [PMID 9609743, 12065299].
HRH2 changes the state of SLC18A2 [PMID 7912402]; TFF1 [PMID 9187264, 9681472, 12065605, 20360387].
HRH2 controls expression of CD14 [PMID 14499251]; CD40 [PMID 11306145]; FOS [PMID 9187264]; ICAM1 [PMID 11752121]; IFNG [PMID 10569698, 11752121]; IL10 [PMID 11752121]; IL12A [PMID 9819373]; IL12B [PMID 9819373]; IL16 [PMID 12235264]; PTPRC [PMID 11306145]; TNF [PMID 11752121].
HRH2 controls production of 3',5'-cyclic AMP [PMID 9187264, 9681472, 12065605]; cimetidine; histamine.
HRH2 has its state changed by ABL1 [PMID 8875466, 9681472, 16143415, 16849647, 19215234]; ADCYAP1 [PMID 7733904]; ADIPOQ [PMID 18931039]; ADRB1 [PMID 11562432, 12761341, 14502278, 14730417, 15060759, 17200720 and 2 more]; ADRB2 [PMID 10516654, 10952688, 11562432, 12920204, 14730417, 16036225 and 6 more]; ADRB3 [PMID 10952688, 14730417]; AVP [PMID 20683494]; AVPR2 [PMID 20683494, 33638691]; BCR [PMID 8875466, 9681472, 16143415, 16849647, 19215234]; CALCA [PMID 15297469, 17295025, 18463244]; CGA [PMID 20378682, 21642635, 23071612, 31132478, 33638691]; CGB3 [PMID 20667998, 22461451, 23347875]; CGB5 [PMID 20667998, 22461451, 23347875]; CGB8 [PMID 20667998, 22461451, 23347875]; CNR1 [PMID 10422789, 11730719, 17953657, 27429655]; CNR2 [PMID 17558435, 27429655]; CRH [PMID 20702571]; CRHR1 [PMID 20702571]; DRD1; DRD2 [PMID 17958328]; ESR1 [PMID 19766106]; ESR2 [PMID 19766106]; FSHB [PMID 18535249]; FSHR; GCG [PMID 25191754].
HRH2 has its state changed by GHRH [PMID 22308467]; GIP [PMID 25191754]; GIPR [PMID 25191754]; GLP1R [PMID 25191754]; GNAL [PMID 15598656]; GNAS [PMID 11895442, 15598656]; GPBAR1 [PMID 17963371]; HCAR2 [PMID 17124637, 20655299]; HCAR3 [PMID 19237584]; HRH1 [PMID 2419744]; HTR1A [PMID 11356925, 20580787]; HTR1B [PMID 11134654]; HTR7 [PMID 10720076, 14578406, 19509219]; IL1B [PMID 8904084, 17709599]; IL4 [PMID 12230500]; LEP [PMID 11342529]; LHB [PMID 6430271, 23071612, 33638691]; LHCGR; PDE4B; PEBP1 [PMID 26670611]; PTGER2; PTGER4; PTHLH [PMID 10600786]; SLC19A3 [PMID 1886288, 7657287, 8619239, 8701013, 8941028, 9377618 and 8 more]; SLC22A2 [PMID 32359, 81467, 434259, 1527233, 1886288, 1912125 and 52 more].
HRH2 has its state changed by SLC22A6 [PMID 32359, 81467, 434259, 1527233, 1912125, 2404434 and 44 more]; SLC22A7 [PMID 32359, 81467, 434259, 1527233, 1912125, 2404434 and 41 more]; SLC22A8 [PMID 32359, 81467, 434259, 1527233, 1886288, 1912125 and 56 more]; SLC6A2 [PMID 17234900]; SLC6A3 [PMID 15764732, 17234900]; SLC6A4 [PMID 17234900]; SST [PMID 22056254]; SSTR2 [PMID 22056254]; TAAR1; TSHB [PMID 21072367, 21123444]; TSHR [PMID 21123444]; VIP [PMID 7733904]; VIPR2 [PMID 7733904]; WNT5A [PMID 20685861].
HRH2 is affected by 1-(5-Isoquinolinesulfonyl)-2-Methylpiperazine [PMID 9187264]; 3',5'-cyclic AMP; 4-methylhistamine; Burimamide [PMID 9681472]; CGP 52608 [PMID 28238834]; Dimaprit [PMID 9187264]; N(alpha)-methyl-L-tryptophan [PMID 22595364, 31054353]; N-alpha-Methylhistamine; Ranitidine [PMID 8774841, 14671421, 22995146]; S-(1,2-dichlorovinyl)-L-cysteine [PMID 35811015]; all-trans-retinoic acid [PMID 33167477]; asbestos [PMID 22398240]; benzo[a]pyrene [PMID 27901495]; cimetidine [PMID 12235264, 15961859]; cyclosporin A [PMID 27989131]; doxorubicin [PMID 29803840]; famotidine [PMID 9187264, 15961859]; fonofos [PMID 22847954]; histamine [PMID 9681472, 15843518, 15961859]; lipopolysaccharide [PMID 35811015]; parathion [PMID 22847954]; promethazine; sodium arsenite [PMID 17879257, 37682722]; terbufos [PMID 22847954]; triclosan [PMID 30510588].
HRH2 is affected by valproic acid [PMID 29154799].
HRH2 is in a complex with RORA.